References for The Chloride Channel with Molecular Hourglass Shape and Anion-π Interactions (HG-AP-CLC) Family (TC 1.D.293)
============================================================

Huang, W.L., X.D. Wang, Y.F. Ao, Q.Q. Wang, and D.X. Wang. (2024). Mimicking the Shape and Function of the ClC Chloride Channel Selective Pore by Combining a Molecular Hourglass Shape with Anion-π Interactions. Chemistry 30: e202304222.